SynGO synapse annotation of Cck
Organism: Rattus norvegicus
Type: Gene Ontology causal activity model
Rationale: Figure 10A: CCK-4 (1.5um) enhanced the K+-stimulated [3H]GABA release as compared to control in amygdala slices. Figure 10B: This effect on GABA release was fully prevented by the addition of a selective CCK-2 antagonist, CR2945. Figure 11: Bathing the amygdala slices with DNQX, a glutamatergic AMPA/kainic receptor antagonist blocked the CCK-4 facilitated effect on GABA release. This indicates that CCK-4 induced facilitation of [3H]GABA is dependent on AMPA/kainate glutamatergic receptors. The [3H]GABA release was measured as described in Pérez de la Mora et al .,1993. 11/01/2021 Dnyanada: The paper demonstrates the role of neuropeptide CCK4 in modulating GABA release in the amygdala. The Uniprot ID was selected for Cholecystokinin (taxonomy: rat). However, it must be noted that the effect on GABA release was only produced by CCK4 and not its isoforms.. Experimental description: Male Wistar rats were used for measuring the effect of CCK on [3H]GABA release in amygdalar slices.
Gene products: Cck

Annotated activities:
1. activity of Cck [PMID 18088282]
   part of: synaptic signaling via neuropeptide (occurs in GABA-ergic synapse (part of amygdala)) [PMID 18088282]